Reaction: ambiguine D + CO2 + succinate + H2O = ambiguine J + 2-oxoglutarate + H(+) + O2 + chloride
Mass and charge balanced.

The same reaction in each source database:
- MetaCyc: ambiguine J + 2-oxoglutarate + dioxygen + chloride + H+ => ambiguine D + succinate + CO2 + H2O

Names: hapalindole-type alkaloid chlorinase
EC numbers: 1.14.20.14 (hapalindole-type alkaloid chlorinase)
Source identifiers: MetaCyc RXN-19290
MetaNetX MNXR192494
